Reactions and enzymes of one metabolic pathway
- ornithine decarboxylase (EC 4.1.1.17) [Homo sapiens ODC1; Mus musculus Odc1; Saccharomyces cerevisiae S288C SPE1; Escherichia coli K-12 speC, speF]; arginine decarboxylase (EC 4.1.1.19) [Escherichia coli K-12 adiA, speA; Arabidopsis thaliana ADC1, ADC2; Bacillus subtilis subsp. subtilis str. 168 speA]: L-arginine = agmatine + CO2
   note: natural substrates
   ids: KEGG R00566; MetaCyc ARGDECARBOX-RXN; SABIO-RK 594; BRENDA BR279
- agmatine deiminase (EC 3.5.3.12) [Arabidopsis thaliana AIH]: agmatine + H2O = N-carbamoylputrescine + NH3
   note: natural substrates
   ids: KEGG R01416; MetaCyc AGMATINE-DEIMINASE-RXN; SABIO-RK 1603; BRENDA BR22722
- N-carbamoylputrescine amidase (EC 3.5.1.53) [Arabidopsis thaliana CPA]: N-carbamoylputrescine + H2O = putrescine + CO2 + NH3
   note: natural substrates
   ids: KEGG R01152; MetaCyc N-CARBAMOYLPUTRESCINE-AMIDASE-RXN; SABIO-RK 1393; BRENDA BR22697
Gene names in square brackets are Swiss-Prot proteins with that EC number.

Pathway: putrescine biosynthesis II (MetaCyc pathway; reactions matched in BKMS-react)